MIR4448 (Homo sapiens): relations recorded in Comparative Toxicogenomics Database

MIR4448 is affected by chromium(6+) [PMID 35101437]; paracetamol [PMID 28545106].